YOR376W (SGD:S000005903)
GO-CAM causal activity model. Organism: Saccharomyces cerevisiae S288C.

Annotated activities:
- YOR376W has no recorded molecular function [no data found: GO_REF:0000015]
- YOR376W has no recorded biological process [no data found: GO_REF:0000015]
Other statements:
- YOR376W (located in membrane) [match to sequence model: PMID 12524434]